Plod1: innate immunity interactions
Curated in InnateDB. Organism: Mus musculus.

Eed interacts with Plod1 (physical association). coimmunoprecipitation, stem cell, embryo, PMID 24457600; affinity chromatography technology, PMID 24457600